Relations of Homo sapiens PDE4B in KEGG, through Pathway Commons
Pathway Commons derived these pairs by rule from the database's reactions. Any PMIDs belong to those reactions, and may not test the pair.

PDE4B catalyses a step that precedes the step catalysed by ACSL4 [PMID 8884271, 9210593, 9419816, 10725373, 10872825, 10906126 and 14 more]; ACSM5; ACSS2; ADPGK; ASNS; ASS1; CARNS1; FBP1; HLCS; LIPT1; NADSYN1; PPCS; SEPHS1; SLC27A5.